Pathway figure: Immune-mediated inflammatory diseases with chronic excess of serum interleukin-18
Paper: Immune-mediated inflammatory diseases with chronic excess of serum interleukin-18. Hanae Miyazawa, et al. Front Immunol. 2022;13:930141. PMC9358977, F1

Caption: The IL-18 signaling pathway and promising molecular targeted therapies for IL-18 and IL-18-related proteins. Pro-IL-8 is constitutively expressed and accumulated intracellularly. Inflammasome-mediated caspase-1 activation induces pro-IL-18 cleavage. Mature IL-18 is released through the gasdermin-D pore and binds with low affinity to IL-18Rα, thereby recruiting IL-18Rβ. The IL-18/IL-18R complex induces MyD88-dependent NF-κB activation, which subsequently promotes IFN-γ secretion primarily from T-cells and NK cells. IFN-γ promotes strong proinflammatory signaling through the IFN-γ receptor-mediated JAK–STAT pathway. The extracellular IL-18 mostly exists as the inactive form of the IL-18/IL-18BP complex. Free IL-18, bioactive unbound form of IL-18, is virtually absent in normal and most pathological conditions. The rhIL-18BP tadekinig-α is the most well-recognized IL-18-targeting therapy. Humanized anti-IL-18 monoclonal antibody, called GSK1070806, and IL-18 propeptide can also inhibit IL-18 signaling. Anti-IL-18Rβ (i.e., IL-1R7) antibody can specifically block IL-18Rβ without interfering with anti-inflammatory IL-37 signaling. Inhibiting the IFN-γ signaling pathway by using the anti-IFN-γ antibody emapalumab or a JAK inhibitor, is a promising therapeutic strategy for IL-18-mediated systemic autoinflammatory diseases. IFN-γ, interferon-γ; IL, interleukin; IL-18BP, interleukin-18 binding protein; IL-18Rα/β, interleukin-18 receptor α/β chain; IL-1R7, interleukin-1 receptor 7; JAK, Janus kinase; MyD88, myeloid differentiation primary response 88; NF-κB, nuclear factor-κB; NK, natural killer; rhIL-18BP, recombinant human IL-18 binding protein; STAT, signal transducer and activator of transcription.
